NR0B2-THRB complex
Homo sapiens, CORUM

Interaction between THRA and NR0B2 is strongly dependent on thyroid hormone.

Synonyms: SHP-THRB complex
Functions: nucleus; regulation of DNA-templated transcription; cellular response to thyroid hormone stimulus
Drugs: Using luciferase reporter gene experiments in HepG2 cells, it was shown that liothyronine (T3) increases the activity of the NR0B2-THRB complex (PMID: 8650544). However, NR0B2 acts as repressor of the THRB transactivation activity.
Cell line: in vitro
Purification: two hybrid; luminiscence technology
Reference: PMID 8650544

Subunits (2):
- NR0B2 (nuclear receptor subfamily 0 group B member 2): Nuclear receptor subfamily 0 group B member 2
- THRB (thyroid hormone receptor beta): Thyroid hormone receptor beta
